CD276 (Homo sapiens): relations recorded in Comparative Toxicogenomics Database
This database curates links between chemicals and genes. Its gene-to-gene pairs are inferred by rule, often only because both genes are linked to the same chemical, so the cited papers may not show a direct effect.

CD276 has its expression controlled by FGF2 [PMID 37664457].
CD276 is affected by Bisphenol B [PMID 34186270]; FR900359 [PMID 37730182]; N(alpha)-methyl-L-tryptophan [PMID 31054353]; Resveratrol [PMID 23557933]; acrolein [PMID 32845096]; benzatropine [PMID 34122009]; benzo[a]pyrene [PMID 27901495]; bisphenol A [PMID 25047013, 25181051, 27685785, 32145629, 34186270]; butan-1-ol [PMID 29432896]; cannabidiol [PMID 27932991]; clozapine [PMID 34122009]; doxorubicin [PMID 29803840]; ivermectin [PMID 32959892]; nickel sulfate [PMID 16780908]; ozone [PMID 32845096].